Urea degradation in Helicobacter pylori (strain HPAG1)

Class: Nitrogen metabolism

Sub-pathway: CO(2) and NH(3) from urea (urease route)
Step 1 of 1: Urease subunit alpha, gene ureA (HPAG1_0074), UniProt Q1CV81, EC 3.5.1.5
  urea + 2 H2O + H(+) = hydrogencarbonate + 2 NH4(+) [RHEA:20557]
  Location: Cytoplasm
  Evidence for the pathway: by sequence model
Step 1 of 1: Urease subunit beta, gene ureB (HPAG1_0073), UniProt Q1CV82, EC 3.5.1.5
  urea + 2 H2O + H(+) = hydrogencarbonate + 2 NH4(+) [RHEA:20557]
  Cofactors: Ni cation
  Location: Cytoplasm
  Evidence for the pathway: by sequence model
